KE2 : Decrease, GTPCH-1
Key event 935, AOP-Wiki

Level of organisation: Cellular
Cell type: endothelial cell of vascular tree
Component: process proteasome complex disassembly (GO:1903009), object GTP cyclohydrolase 1 (PR:000007893), action decreased
Upstream events: Peptide Oxidation
Downstream events: KE3 : Decrease, Tetrahydrobiopterin
Taxa (evidence): Homo sapiens (high), Bos taurus (high), Mus musculus (high), Rattus norvegicus (low)
Life stages: All life stages
Sex: Unspecific

Part of:
- Peptide Oxidation Leading to Hypertension (AOP 149, as key event)

How it works:
Guanosine triphosphate cyclohydrolase-1 (GTPCH-1) is the rate-limiting enzyme in the de novo biosynthesis of tetrahydrobiopterin (BH4), an essential cofactor for endothelial nitric oxide synthase (eNOS) and nitric oxide generation (Wang et al., 2008). GTPCH-1 catalyzes the rearrangement of GTP to 7-dihydroneopterin triphosphate, which is converted to BH4 through sequential actions of pyruvoyl tetrahydrobiopterin synthase and sepiapterin reductase. GTPCH-1 activity is regulated in a negative feedback by levels of BH4 which promotes binding of GTPCH-1 with its inhibitor GTPCH feedback regulatory protein (GFRP), but phosphorylation of GTPCH-1 reduces its binding to GFRP and prevents this negative feedback (Chen et al., 2011). Loss or inactivation of GTPCH-1 results in decreased BH4 levels, which causes eNOS uncoupling.

How it is measured or detected:
The activity of GTPCH-1 can be detected through the quantification of neopterin by high-performance liquid chromatography (HPLC) after the conversion of enzymatically formed dihydroneopterin triphosphate into neopterin by sequential iodine oxidation and dephosphorylation.

Taxonomic applicability:
Several studies showed decreased GTPCH-1 activity and/or protein expression in cardiac reperfusion patients, bovine endothelial cells, a mouse model of diabetes and a rat model of hypertension (Cervantes-Pérez et al., 2012; Abdelghany et al., 2017; Jayaram et al., 2015; Zhao et al., 2013).
Furthermore, mice deficient in GTPCH-1 demonstrate decreased BH4 bioavailability, increased eNOS uncoupling, pulmonary vascular resistance and pulmonary hypertension (Belik et al. 2011, Nandi et al. 2005, Khoo et al. 2005).

References:
AbdelGhany, T., Ismail, R., Elmahdy, M., Mansoor F, Zweier J, Lowe, F., and Zweier, JL. (2017). Cigarette Smoke Constituents Cause Endothelial Nitric Oxide Synthase Dysfunction and Uncoupling due to Depletion of Tetrahydrobiopterin with Degradation of GTP Cyclohydrolase. Nitric Oxide (Under review).
Belik J, McIntyre BA, Enomoto M, Pan J, Grasemann H, Vasquez-Vivar J. Pulmonary hypertension in the newborn GTP cyclohydrolase I-deficient mouse. Free Radic Biol Med. 2011, 51(12):2227-33.
Cervantes-Pérez, L.G., Ibarra-Lara, M. de la L., Escalante, B., Del Valle-Mondragón, L., Vargas-Robles, H., Pérez-Severiano, F., Pastelín, G., and Sánchez-Mendoza, M.A. (2012). Endothelial nitric oxide synthase impairment is restored by clofibrate treatment in an animal model of hypertension. Eur. J. Pharmacol. 685, 108–115.
Chen, W., Li, L., Brod, T., Saeed, O., Thabet, S., Jansen, T., Dikalov, S., Weyand, C., Goronzy, J., and Harrison, D.G. (2011). Role of increased guanosine triphosphate cyclohydrolase-1 expression and tetrahydrobiopterin levels upon T cell activation. J. Biol. Chem. 286, 13846–13851.
Jayaram, R., Goodfellow, N., Zhang, M.H., Reilly, S., Crabtree, M., De Silva, R., Sayeed, R., and Casadei, B. (2015). Molecular mechanisms of myocardial nitroso-redox imbalance during on-pump cardiac surgery. Lancet Lond. Engl. 385 Suppl 1, S49.
Khoo JP, Zhao L, Alp NJ, Bendall JK, Nicoli T, Rockett K, et al. Pivotal role for endothelial tetrahydrobiopterin in pulmonary hypertension. Circulation. 2005;111:2126–33
Nandi M, Miller A, Stidwill R, Jacques TS, Lam AA, Haworth S, et al. Pulmonary hypertension in a GTP-cyclohydrolase 1-deficient mouse. Circulation. 2005;111:2086–90
Wang, S., Xu, J., Song, P., Wu, Y., Zhang, J., Chul Choi, H., and Zou, M.-H. (2008). Acute inhibition of guanosine triphosphate cyclohydrolase 1 uncouples endothelial nitric oxide synthase and elevates blood pressure. Hypertension 52, 484–490.
Zhao, Y., Wu, J., Zhu, H., Song, P., and Zou, M.-H. (2013). Peroxynitrite-dependent zinc release and inactivation of guanosine 5’-triphosphate cyclohydrolase 1 instigate its ubiquitination in diabetes. Diabetes 62, 4247–4256.